Pathway: LPS lipid A biosynthesis
Organism: Desulfosudis oleivorans (strain DSM 6200 / JCM 39069 / Hxd3) (Desulfococcus oleovorans)

Class: Bacterial outer membrane biogenesis

Member: UDP-3-O-acylglucosamine N-acyltransferase, gene lpxD (Dole_2842), UniProt A8ZYC0, EC 2.3.1.191
  a UDP-3-O-[(3R)-3-hydroxyacyl]-alpha-D-glucosamine + a (3R)-hydroxyacyl-[ACP] = a UDP-2-N,3-O-bis[(3R)-3-hydroxyacyl]-alpha-D-glucosamine + holo-[ACP] + H(+) [RHEA:53836]
  Function: Catalyzes the N-acylation of UDP-3-O-acylglucosamine using 3-hydroxyacyl-ACP as the acyl donor. Is involved in the biosynthesis of lipid A, a phosphorylated glycolipid that anchors the lipopolysaccharide to the outer membrane of the cell.
  Evidence for the pathway: by sequence model
